DUSP9 (Homo sapiens): relations recorded in Comparative Toxicogenomics Database
Pathway Commons computed the links between genes from records about chemicals. Many just mean that two genes share a chemical or a treatment in the cited papers.

DUSP9 has its expression controlled by INS [PMID 28628672]; TGFB1 [PMID 30165855].
DUSP9 is affected by 17beta-estradiol [PMID 15849065, 20106945, 30165855]; 2,2',4,4',5,5'-hexachlorobiphenyl [PMID 23146750]; 2,2',4,4'-Tetrabromodiphenyl ether [PMID 23146750, 27291303]; 2,3,7,8-tetrachlorodibenzodioxine [PMID 20106945]; 3,3',4,4',5-pentachlorobiphenyl [PMID 23146750]; 3-isobutyl-1-methyl-7H-xanthine [PMID 28628672]; 4,4'-sulfonyldiphenol [PMID 28628672]; Copper [PMID 20971185, 30911355]; FR900359 [PMID 37730182]; N(alpha)-methyl-L-tryptophan [PMID 31054353]; O-methyleugenol [PMID 32234424]; aflatoxin B1 [PMID 20106945]; belinostat [PMID 27188386]; benzo[a]pyrene [PMID 20106945, 27901495, 32234424]; bisphenol A [PMID 23146750, 25181051]; butanal [PMID 26079696]; cadmium atom [PMID 22562489]; caffeine [PMID 35688186]; chelator [PMID 30911355]; chlorpromazine [PMID 15924885]; copper(II) sulfate [PMID 19549813]; crocidolite asbestos [PMID 17331233]; cyclosporin A [PMID 20106945, 25562108]; dexamethasone [PMID 28628672]; ethylparaben [PMID 37690743].
DUSP9 is affected by gefitinib [PMID 16685379]; glycidyl methacrylate [PMID 36641056]; hydrogen peroxide [PMID 23410634]; indometacin [PMID 28628672]; lead(0) [PMID 28903495]; menadione [PMID 23410634]; niclosamide [PMID 36318118]; paracetamol [PMID 29067470]; pentanal [PMID 26079696]; perfluorooctane-1-sulfonic acid [PMID 32588087]; perfluorooctanoic acid [PMID 23146750]; sodium arsenite [PMID 28595984, 34032870]; sulforaphane [PMID 31838189]; tert-butyl hydroperoxide [PMID 23410634]; triclosan [PMID 30510588]; urethane [PMID 28818685]; valproic acid [PMID 29154799].